Organism: Thermus thermophilus (strain ATCC BAA-163 / DSM 7039 / HB27)

Sub-pathway: (S)-malate from fumarate
Step 1 of 1: Fumarate hydratase class II, gene fumC (TT_C0190), UniProt O66271, EC 4.2.1.2
  (S)-malate = fumarate + H2O [RHEA:12460]
  Location: Cytoplasm
  Function: Involved in the TCA cycle. Catalyzes the stereospecific interconversion of fumarate to L-malate.
  Evidence for the pathway: by sequence model

Pathway: tricarboxylic acid cycle (carbohydrate metabolism) in Thermus thermophilus (strain ATCC BAA-163 / DSM 7039 / HB27).
